Target: MSR1
Organism: Homo sapiens
Identifier: P21757
Protein name: Macrophage scavenger receptor types I and II

Regulation collected from pathway and interaction resources:
- HOOK3 (Protein Hook homolog 3) inhibits MSR1 [SIGNOR; PMID 17237231]
- SPI1 (Transcription factor PU.1) acts on MSR1 [SPIKE; PMID 8007948]
- Signalling regulators without a cited paper, each inhibits MSR1: ADIPOQ, IL6 [Wang]
- Signalling regulators without a cited paper, each activates MSR1: CSF1 [Wang]
- FOSB+JUN complex induces transcription of MSR1 [ExTRI, TRRUST; PMID 18922854, 8114743, 9743233]
- FOSB+JUNB complex induces transcription of MSR1 [ExTRI, TRRUST; PMID 18922854, 8114743, 9743233]
- FOSB+JUND complex induces transcription of MSR1 [ExTRI, TRRUST; PMID 18922854, 8114743, 9743233]
- FOSL1+JUN complex induces transcription of MSR1 [ExTRI, TRRUST; PMID 18922854, 8114743, 9743233]
- FOSL1+JUNB complex induces transcription of MSR1 [ExTRI, TRRUST; PMID 18922854, 8114743, 9743233]
- FOSL1+JUND complex induces transcription of MSR1 [ExTRI, TRRUST; PMID 18922854, 8114743, 9743233]
- FOSL2+JUN complex induces transcription of MSR1 [ExTRI, TRRUST; PMID 18922854, 8114743, 9743233]
- FOSL2+JUNB complex induces transcription of MSR1 [ExTRI, TRRUST; PMID 18922854, 8114743, 9743233]
- FOSL2+JUND complex induces transcription of MSR1 [ExTRI, TRRUST; PMID 18922854, 8114743, 9743233]
- FOS+JUN complex induces transcription of MSR1 [ExTRI, TRRUST; PMID 18922854, 8114743, 9743233]
- FOS+JUNB complex induces transcription of MSR1 [ExTRI, TRRUST; PMID 18922854, 8114743, 9743233]
- FOS+JUND complex induces transcription of MSR1 [ExTRI, TRRUST; PMID 18922854, 8114743, 9743233]
- JUN complex induces transcription of MSR1 [ExTRI, TRRUST; PMID 18922854, 8114743, 9743233]
- JUNB complex induces transcription of MSR1 [ExTRI, TRRUST; PMID 18922854, 8114743, 9743233]
- JUNB+JUND complex induces transcription of MSR1 [ExTRI, TRRUST; PMID 18922854, 8114743, 9743233]
- JUND complex induces transcription of MSR1 [ExTRI, TRRUST; PMID 18922854, 8114743, 9743233]
- JUN+JUNB complex induces transcription of MSR1 [ExTRI, TRRUST; PMID 18922854, 8114743, 9743233]
- JUN+JUND complex induces transcription of MSR1 [ExTRI, TRRUST; PMID 18922854, 8114743, 9743233]
- JUN (Transcription factor Jun) induces transcription of MSR1 [ExTRI, TRRUST, DoRothEA confidence D; PMID 8114743, 9743233]
- SPI1 (Transcription factor PU.1) induces transcription of MSR1 [ARACNe-GTEx, DoRothEA-A, PAZAR, RegNetwork, TFactS, TRED, TRRUST, DoRothEA confidence A; PMID 7777517, 8007948]
- CEBPA (CCAAT/enhancer-binding protein alpha) induces transcription of MSR1 [PAZAR, RegNetwork, TRED, TRRUST, DoRothEA confidence A; PMID 9743233]
- ETS2 (Protein C-ets-2) induces transcription of MSR1 [RegNetwork, TRED, TRRUST, DoRothEA confidence A; PMID 8114743]
- Binding partners, no direction known: ATP6V0C [HuRI, InnateDB, IntAct; PMID 25416956, 32296183]; HSPA1A [HPRD, SPIKE; PMID 11785981, 16713569]; LEPROTL1 [HuRI, IntAct; PMID 31515488, 32296183]; MALL [HuRI, IntAct; PMID 25416956, 32296183]; NKG7 [HuRI, IntAct; PMID 25416956, 31515488, 32296183]; SEC22A [HuRI, IntAct; PMID 25416956, 31515488, 32296183]

Intercellular roles and location: cell surface, intracellular, receptor, transmembrane